Regulon: PhnF regulon
Organism: Rhodococcus opacus B4
Source: RegPrecise 3
Regulator type: Transcription factor
Size: 5 genes in 2 operons
Method: comparative genomics reconstruction; positions are relative to the first gene's start codon
Biological process: Phosphonate utilization; 2-aminoethylphosphonate utilization
Regulator family: GntR/Others
Regulator locus tag: ROP_66370
Regulog: PhnF - Nocardiaceae

Regulated operons:
- phnS-phnT-phnU-phnV. Sites: AATGGTCTATACCAAT at -107 (score 6); ACTGGTCTAGACCAAA at -60 (score 5.7). Genes: phnS (ROP_66360): Probable 2-aminoethylphosphonate ABC transporter, periplasmic protein; phnT (ROP_66350): Probable 2-aminoethylphosphonate ABC transporter, ATP-binding proteinin; phnU (ROP_66340): Probable 2-aminoethylphosphonate ABC transporter, permease protein 1; phnV (ROP_66330): Probable 2-aminoethylphosphonate ABC transporter, permease protein 2.
- phnF. Sites: TTTGGTCTAGACCAGT at -139 (score 5.7); ATTGGTATAGACCATT at -92 (score 6). Genes: phnF (ROP_66370): Transcriptional regulator for phosphonate utilization, GntR family.
